Fatty acid beta-oxidation in Shigella boydii serotype 4 (strain Sb227)

Class: Lipid metabolism

Member: 3-ketoacyl-CoA thiolase, gene fadA (SBO_3857), UniProt Q31UE3, EC 2.3.1.16
  an acyl-CoA + acetyl-CoA = a 3-oxoacyl-CoA + CoA [RHEA:21564]
  Location: Cytoplasm
  Evidence for the pathway: by sequence model
Member: 3-ketoacyl-CoA thiolase, gene fadI (SBO_2380), UniProt Q31YB6, EC 2.3.1.16
  an acyl-CoA + acetyl-CoA = a 3-oxoacyl-CoA + CoA [RHEA:21564]
  Location: Cytoplasm
  Function: Catalyzes the final step of fatty acid oxidation in which acetyl-CoA is released and the CoA ester of a fatty acid two carbons shorter is formed.
  Evidence for the pathway: by sequence model
Member: Fatty acid oxidation complex subunit alpha, gene fadJ (SBO_2379), UniProt Q31YB7, EC 4.2.1.17, 5.1.2.3, 1.1.1.35
  a (3S)-3-hydroxyacyl-CoA = a (2E)-enoyl-CoA + H2O [RHEA:16105]
  a 4-saturated-(3S)-3-hydroxyacyl-CoA = a (3E)-enoyl-CoA + H2O [RHEA:20724]
  a (3S)-3-hydroxyacyl-CoA + NAD(+) = a 3-oxoacyl-CoA + NADH + H(+) [RHEA:22432]
  (3S)-3-hydroxybutanoyl-CoA = (3R)-3-hydroxybutanoyl-CoA [RHEA:21760]
  Location: Cytoplasm
  Evidence for the pathway: by sequence model
